Organism: Homo sapiens
Source: PhosphoSitePlus regulatory sites

Modified sites with a known effect (1):
- S96 phosphorylation: LARKRRNsRDGDPLP | function: activity, induced | process: apoptosis, inhibited | note: Rac1 activation/geranylgeranylation, disruption of the mevalonate pathway induces macrophage apoptosis. | PMID 25378391

Protein: MVD (mevalonate diphosphate decarboxylase)
Protein type: EC 4.1.1.33; Lyase; Secondary Metabolites Metabolism - terpenoid backbone biosynthesis
UniProt: P53602
